LRP1B
Organism: Homo sapiens
Protein name: Low-density lipoprotein receptor-related protein 1B

Receptors in cell-cell communication lists:
1. PLAUR (Urokinase plasminogen activator surface receptor): listed by Baccin 2019 (via LIANA), Cellinker (via LIANA), EMBRACE (via LIANA), LIANA consensus, LRdb, NicheNet v2, OmniPath ligrecextra, Ramilowski 2015, iTALK; literature supported; PMID 11384978, 12194987